# Stomach cancer cells
Organism: Homo sapiens
Source: Vesiclepedia, tissue

Members (4):
CD63, ITGB1, PDCD6IP, TSG101